iECIAI39_1322: Transport
Organism: Escherichia coli IAI39
15 reactions and 14 genes.

1. Tricarballylate transport into periplasm
   Tricarballylate [extracellular space] -> Tricarballylate [periplasm]

2. Octadecenoate transport via proton symport
   H+ [periplasm] + Octadecenoate (n-C18:1) [periplasm] -> H+ [cytosol] + Octadecenoate (n-C18:1) [cytosol]
   Genes: vacJ

3. Glycine betaine transport via proton symport (periplasm)
   Glycine betaine [periplasm] + H+ [periplasm] <-> Glycine betaine [cytosol] + H+ [cytosol]
   Genes: proP

4. Hexadecanoate transport via proton symport
   H+ [periplasm] + Hexadecanoate (n-C16:0) [periplasm] -> H+ [cytosol] + Hexadecanoate (n-C16:0) [cytosol]
   Genes: fadL

5. 1-deoxy-d-xyluose transport
   1-deoxy-D-xylulose [extracellular space] <-> 1-deoxy-D-xylulose [periplasm]
   Genes: phoE or ompN or ompC

6. Chitobiose transport via PTS
   Chitobiose [periplasm] + Phosphoenolpyruvate [cytosol] -> Chitobiose-6-phosphate [cytosol] + Pyruvate [cytosol]
   Genes: chbA and chbB and chbC and ptsH and ptsI Closed in the default model.

7. L-leucine transport in via sodium symport
   L-Leucine [periplasm] + Sodium [periplasm] <-> L-Leucine [cytosol] + Sodium [cytosol]
   Genes: brnQ

8. Nicotinamide riboside transport
   N Ribosylnicotinamide [periplasm] -> N Ribosylnicotinamide [cytosol]
   Genes: pnuC

9. Octadecanoate transport via proton symport
   H+ [periplasm] + Octadecanoate (n-C18:0) [periplasm] -> H+ [cytosol] + Octadecanoate (n-C18:0) [cytosol]
   Genes: vacJ

10. L-gulonate transport
   L-gulonate [extracellular space] <-> L-gulonate [periplasm]
   Genes: phoE or ompN or ompC

11. Tetradecanoate transport via proton symport
   H+ [periplasm] + Tetradecanoate (n-C14:0) [periplasm] -> H+ [cytosol] + Tetradecanoate (n-C14:0) [cytosol]
   Genes: yfdC

12. Dodecanoate transport via proton symport
   Dodecanoate (n-C12:0) [periplasm] + H+ [periplasm] -> Dodecanoate (n-C12:0) [cytosol] + H+ [cytosol]
   Genes: yfdC

13. Myo-inositol transport
   H+ [periplasm] + Myo-Inositol [periplasm] -> H+ [cytosol] + Myo-Inositol [cytosol]

14. Inositol transport in via proton symport
   H+ [extracellular space] + Myo-Inositol [extracellular space] <-> H+ [cytosol] + Myo-Inositol [cytosol]

15. 4-hydroxy-L-threonine transport
   4-Hydroxy-L-threonine [extracellular space] <-> 4-Hydroxy-L-threonine [periplasm]
   Genes: phoE or ompN or ompC